MIR5087 (Homo sapiens): relations recorded in Comparative Toxicogenomics Database

MIR5087 is affected by Arsenic [PMID 27838757]; birabresib [PMID 35486664].